Caption: Design and construction of caffeic acid biosynthetic pathway from glucose in S. cerevisiae. (A) Schematic representation of the strategies used to construct the caffeic acid biosynthetic pathway. (B) Schematic diagram of the caffeic acid biosynthetic pathway. There is no downstream caffeic acid pathway from tyrosine in wild-type S. cerevisiae, so caffeic acid biosynthesis requires the introduction of heterologous genes. PPP pathway, pentose phosphate pathway; EMP pathway, Embden-Meyerhof-Parnas pathway; E4P, erythrose 4-phosphate; PEP, phosphoenolpyruvate; DAHP, 3-deoxy-D-arabinoheptulosonic acid-7-phosphate; CHA, chorismic acid; PPA, prephenate; HPP, para-hydroxyphenylpyruvate; L-Trp, L-tryptophan; L-Phe, L-phenylalanine; L-Tyr, L-tyrosine; p-PAC, para-hydroxy-acetaldehyde; Aro4p, DAHP synthase; Aro7p, chorismite mutase; Aro10p, phenylpyruvate decarboxylase; Pdc5p, pyruvate decarboxylase; TAL, tyrosine ammonia lyase; PAL, phenylalanine ammonia lyase; C4H, cinnamate-4-hydroxylase; C3H, p-coumarate 3-hydroxylase; CPR1, cytochrome P450 reductase 1; HpaBC, 4HPA3H, 4-hydroxyphenylacetate 3-hydroxylase; CYP199A2, cytochrome P450 monooxygenases. Enzymes in blue represent deletion, while in red represent overexpression, and * represents allosteric regulation.
Paper: Developing Multi-Copy Chromosomal Integration Strategies for Heterologous Biosynthesis of Caffeic Acid in Saccharomyces cerevisiae. Hang Qi, et al. Front Microbiol. 2022;13:851706. PMC8923693, F1
Pathway figure: Developing Multi-Copy Chromosomal Integration Strategies for Heterologous Biosynthesis of Caffeic Acid in Saccharomyces cerevisiae
